Organism: Homo sapiens
Source: miRTarBase
Content: experimentally tested microRNA to target interactions; genes are those of the organism named

Weak evidence from HITS-CLIP, PMID 21572407 (1):
BACH2

Weak evidence from HITS-CLIP, PMID 23313552 (2):
- CAV1 (caveolin 1)
- TNFRSF10B (TNF receptor superfamily member 10b)

Weak evidence from HITS-CLIP, PMID 23824327 (3):
ENO4, DUSP10, KCNMB4

Weak evidence from HITS-CLIP, PMID 27418678 (2):
- GRIK2 (glutamate ionotropic receptor kainate type subunit 2)
- PARD3 (par-3 family cell polarity regulator)

Weak evidence from PAR-CLIP, PMID 20371350 (4):
CYB5R4 IRF2BP2 CEP97 CELF1

Weak evidence from PAR-CLIP, PMID 21572407 (7):
PPP1R3B, EGLN1, PTPRD, ARPP19, TENT4A, CA8, BLMH

Weak evidence from PAR-CLIP, PMID 22012620 (1):
ELAVL2

Weak evidence from PAR-CLIP, PMID 22100165 (4):
- PCDHA6 (protocadherin alpha 6)
- CLCN3 (Cl-/H+ antiporter 3)
- TUT4 (terminal uridylyl transferase 4)
- CDKL2 (cyclin dependent kinase like 2)

Weak evidence from PAR-CLIP, PMID 23446348 (7):
- HOXA10 (homeobox A10)
- DNASE2 (deoxyribonuclease 2, lysosomal)
- SHOX2 (SHOX homeobox 2)
- CRADD (CARD and death domain containing adaptor protein)
- ADCY9 (adenylate cyclase 9)
- LAMC1 (laminin subunit gamma 1)
- PRRX1 (paired related homeobox 1)

Weak evidence from PAR-CLIP, PMID 23592263 (8):
- PTEN (phosphatase and tensin homolog)
- IVNS1ABP (influenza virus NS1A binding protein)
- CDC25B (cell division cycle 25B)
- FOXN2 (forkhead box N2)
- PRELP (proline and arginine rich end leucine rich repeat protein)
- TMEM126B (transmembrane protein 126B)
- PNRC1 (proline rich nuclear receptor coactivator 1)
- SPRED1 (sprouty related EVH1 domain containing 1)

Weak evidence from PAR-CLIP, PMID 27292025 (1):
- MBD5 (methyl-CpG binding domain protein 5)

microRNA: hsa-miR-3201
